Regulation of HAVCR2/TIM-3 receptor by ZDHHC9-mediated palmitoylation (Human)
GO-CAM causal activity model. Organism: Homo sapiens.
Gene products: HAVCR2, LGALS9, SYVN1, ZDHHC9

Steps, upstream to downstream:
1. receptor ligand activity, enabled by LGALS9 [direct assay: PMID 16286920]
   input: HAVCR2 [PMID 16286920]
   occurs in: extracellular region [PMID 20209097]
   part of: negative regulation of T-helper 1 type immune response [PMID 16286920]
   directly positively regulates (+) step 4 (HAVCR2 transmembrane signaling receptor activity) [direct assay: PMID 16286920]
2. palmitoyltransferase activity, enabled by ZDHHC9 [direct assay: PMID 23034182]
   input: HAVCR2 [PMID 39546589]
   occurs in: endoplasmic reticulum membrane [PMID 16000296]
   part of: peptidyl-L-cysteine S-palmitoylation (part of protein targeting to membrane) [PMID 16000296]
   removes input for (-) step 3 (SYVN1 ubiquitin protein ligase activity) [direct assay: PMID 23034182]
3. ubiquitin protein ligase activity, enabled by SYVN1 [mutant phenotype: PMID 28842558]
   input: HAVCR2 [PMID 39546589]
   occurs in: endoplasmic reticulum membrane [PMID 14593114]
   part of: ubiquitin-dependent protein catabolic process (part of ERAD pathway) [PMID 17059562]
   directly negatively regulates (-) step 4 (HAVCR2 transmembrane signaling receptor activity) [mutant phenotype: PMID 28842558]
4. transmembrane signaling receptor activity, enabled by HAVCR2 [direct assay: PMID 16286920]
   occurs in: plasma membrane [PMID 30374066]
   part of: negative regulation of T-helper 1 type immune response [PMID 16286920]